A biosynthetic gene cluster
Organism: Streptomyces hygroscopicus subsp. yingchengensis (NCBI taxon 228732)
Biosynthetic class: saccharide
Locus: DQ160226.1
Annotation: completeness unknown, quality questionable.

Genes, in cluster order
AAZ91667.1 (412 aa, + strand): putative 2-epi-5-epi-valiolone synthase. predicted role: biosynthetic; domains salQ, ValA, DHQ_synthase
AAZ91668.1 (373 aa, + strand): putative adenyltransferase. predicted role: biosynthetic, additional; domains NTP_transf_3
AAZ91669.1 (351 aa, + strand): putative 2-epi-5-epi-valiolone 7-kinase. predicted role: other

References: PMID 16680521

This cluster makes jinggangmycin (MIBiG BGC0000701).

Compounds
jinggangmycin: C20H35NO13, 497.2108 Da; SMILES C1[C@@H]([C@H]([C@@H]([C@H]([C@H]1N[C@H]2C=C([C@H]([C@@H]([C@H]2O)O)O)CO)O)O)O[C@H]3[C@@H]([C@H]([C@@H]([C@H](O3)CO)O)O)O)CO; bioactivity: antibacterial, antifungal; database ids pubchem:443629